EC 1.17.7.1: (E)-4-hydroxy-3-methylbut-2-enyl-diphosphate synthase (ferredoxin)

Reaction catalysed:
- (2E)-4-hydroxy-3-methylbut-2-enyl diphosphate + 2 oxidized [2Fe-2S]-[ferredoxin] + H2O = 2-C-methyl-D-erythritol 2,4-cyclic diphosphate + 2 reduced [2Fe-2S]-[ferredoxin] + H(+)
Other names: (E)-4-hydroxy-3-methylbut-2-enyl diphosphate synthase; 4-hydroxy-3-methylbut-2-en-1-yl diphosphate synthase
Comments:
- Forms part of an alternative non-mevalonate pathway for isoprenoid biosynthesis.
- Bacteria have a similar enzyme that uses flavodoxin rather than ferredoxin (cf. EC 1.17.7.3).
- The enzyme from the plant Arabidopsis thaliana is active with photoreduced 5-deazaflavin but not with flavodoxin.
- Formerly EC 1.17.4.3.
Class: Oxidoreductases (EC 1.-.-.-) > Acting on CH or CH2 groups (EC 1.17.-.-) > With an iron-sulfur protein as acceptor (EC 1.17.7.-)
Rhea reactions: (2E)-4-hydroxy-3-methylbut-2-enyl diphosphate + 2 oxidized [2Fe-2S]-[ferredoxin] + H2O = 2-C-methyl-D-erythritol 2,4-cyclic diphosphate + 2 reduced [2Fe-2S]-[ferredoxin] + H(+) (RHEA:26119)
Cofactors recorded on its proteins: [4Fe-4S] cluster (27)
Pathways recorded on its proteins:
- Isoprenoid biosynthesis; isopentenyl diphosphate biosynthesis via DXP pathway; isopentenyl diphosphate from 1-deoxy-D-xylulose 5-phosphate (27)

Swiss-Prot proteins (27 in 27 organisms):
- Acaryochloris marina (strain MBIC 11017): ispG (B0C6E1)
- Arabidopsis thaliana (Mouse-ear cress): ISPG (F4K0E8)
- Crocosphaera subtropica (strain ATCC 51142 / BH68) (Cyanothece sp. (strain ATCC 51142)): ispG (B1WQF1)
- Cyanothece sp. (strain PCC 7425 / ATCC 29141): ispG (B8HSI6)
- Gloeobacter violaceus (strain ATCC 29082 / PCC 7421): ispG (Q7NFA4)
- Gloeothece citriformis (strain PCC 7424) (Cyanothece sp. (strain PCC 7424)): ispG (B7KJJ4)
- Microcystis aeruginosa (strain NIES-843 / IAM M-2473): ispG (B0JJJ8)
- Nostoc punctiforme (strain ATCC 29133 / PCC 73102): ispG (B2J1G1)
- Nostoc sp. (strain PCC 7120 / SAG 25.82 / UTEX 2576): ispG (P58666)
- Oryza sativa subsp. japonica (Rice): ISPG (Q6K8J4)
- Parasynechococcus marenigrum (strain WH8102): ispG (Q7U712)
- Picosynechococcus sp. (strain ATCC 27264 / PCC 7002 / PR-6) (Agmenellum quadruplicatum): ispG (B1XHZ7)
- Prochlorococcus marinus (strain MIT 9313): ispG (Q7V7G9)
- Prochlorococcus marinus (strain SARG / CCMP1375 / SS120): ispG (Q7VBS7)
- Prochlorococcus marinus subsp. pastoris (strain CCMP1986 / NIES-2087 / MED4): ispG (Q7V215)
- Rippkaea orientalis (strain PCC 8801 / RF-1) (Cyanothece sp. (strain PCC 8801)): ispG (B7K5R5)
- Synechococcus elongatus (strain ATCC 33912 / PCC 7942 / FACHB-805) (Anacystis nidulans R2): ispG (Q31QC4)
- Synechococcus sp. (strain ATCC 27144 / PCC 6301 / SAUG 1402/1) (Anacystis nidulans): ispG (Q5N3W3)
- Synechococcus sp. (strain CC9311): ispG (Q0I9J4)
- Synechococcus sp. (strain CC9605): ispG (Q3AK30)
- Synechococcus sp. (strain CC9902): ispG (Q3AXP3)
- Synechococcus sp. (strain JA-2-3B'a(2-13)) (Cyanobacteria bacterium Yellowstone B-Prime): ispG (Q2JPZ9)
- Synechococcus sp. (strain JA-3-3Ab) (Cyanobacteria bacterium Yellowstone A-Prime): ispG (Q2JS69)
- Synechocystis sp. (strain ATCC 27184 / PCC 6803 / Kazusa): ispG (P73672)
- Thermosynechococcus vestitus (strain NIES-2133 / IAM M-273 / BP-1): ispG (Q8DK70)
- Trichodesmium erythraeum (strain IMS101): ispG (Q10W70)
- Trichormus variabilis (strain ATCC 29413 / PCC 7937) (Anabaena variabilis): ispG (Q3MG27)
